Pathway figure: Working model of coordinated regulation of cholangiocyte secretion
Paper: Cholangiocyte Cilia Detect Changes in Luminal Fluid Flow and Transmit Them into Intracellular Ca2+ and cAMP Signaling. Anatoliy I. Masyuk, et al. Gastroenterology. ;131(3):911-920. PMC1866168, F10
Possible Homo sapiens genes, matched automatically to the figure's text: ADCY6, PKD2, ENPP1, PKD1, TPD52, ATP8A2

Caption: Working model of coordinated regulation of cholangiocyte secretion. Cholangiocytes possess numerous transporters, exchangers and channels necessary for ductal bile formation. The functions of these proteins on the apical plasma membrane are regulated by different regulatory molecules via specific receptors and the cAMP and [Ca2+]isignaling pathways. Secretin induces cholangiocyte bicarbonate rich fluid secretion via the cAMP-PKA signaling pathway by activation of apical CFTR Cl- channel resulting in extrusion of Cl ions, which in turn stimulate Cl-/HCO-3 exchanger and subsequent secretion of HCO-3. Secreted bicarbonate ions drive passive AQP1-mediated water transport in response to established osmotic gradients. Secretin-stimulated cholangiocyte secretion may be potentiated or inhibited by different regulatory molecules (e.g., somatostatin, acetylcholine, nucleotides, bile acids, etc). Primary cilia located on the apical plasma membrane may represent a novel regulatory mechanism that is involved in coordinated regulation of cholangiocyte secretion (see text for details). +, activation; -, inhibition.
